Curated chemical-gene interactions, Comparative Toxicogenomics Database
Organism: Mus musculus

Effects on cell and tissue processes:
- [Docosahexaenoic Acids affects endocannabinoid signaling pathway] which results in decreased abundance of the compound, in Plasma (PMID 26219414)
- [Cadmium affects lipid metabolic process] which results in decreased abundance of the compound, in Kidney (PMID 39842396)
- [[Cadmium co-treated with imidacloprid] affects lipid metabolic process] which results in decreased abundance of the compound, in Liver (PMID 39842396)
- [imidacloprid affects lipid metabolic process] which results in decreased abundance of the compound, in Liver (PMID 39842396)
- [imidacloprid affects lipid metabolic process] which results in decreased abundance of the compound, in Kidney (PMID 39842396)
- [[imidacloprid co-treated with Cadmium] affects lipid metabolic process] which results in decreased abundance of the compound, in Kidney (PMID 39842396)

Compound: stearoylethanolamide (MeSH C466089)
